# DLGAP5
Type: protein
Organism: Homo sapiens
Identifier: Q15398
Protein name: DLG-associated protein 5

Targets:
1. DLGAP5 up-regulates the activity of DLG4 by binding. PMID 9115257
2. DLGAP5 up-regulates the activity of SHANK1 by relocalization. PMID 28179641
3. DLGAP5 up-regulates the activity of SHANK2 by relocalization. PMID 28179641
4. DLGAP5 up-regulates the activity of SHANK3 by relocalization. PMID 28179641